MNXR205008: reaction in the MetaNetX namespace

Reaction: 3-hydroxyhexadecenoylcarnitine [side 1] = 3-hydroxyhexadecenoylcarnitine [side 2]
Mass and charge balanced. Transport between compartments.

The same reaction in each source database:
- VMH 3HDECECRNtr: 3-hydroxyhexadecenoylcarnitine [extracellular] => 3-hydroxyhexadecenoylcarnitine [cytosol]
- VMH HEDCECRNe: 3-hydroxyhexadecenoylcarnitine [cytosol] => 3-hydroxyhexadecenoylcarnitine [extracellular]
